aspartate racemase
Rhea reaction RHEA:14973

Enzyme classification: EC 5.1.1.13, aspartate racemase
Equation: L-aspartate = D-aspartate
Left side:
- L-aspartate [L-aspartate(1−)]: CHEBI:29991; formula C4H6NO4, charge -1; SMILES [NH3+][C@@H](CC(=O)[O-])C(=O)[O-]
Right side:
- D-aspartate [D-aspartate(1−)]: CHEBI:29990; formula C4H6NO4, charge -1; SMILES [NH3+][C@H](CC(=O)[O-])C(=O)[O-]
Reaction SMILES (left to right): [NH3+][C@@H](CC(=O)[O-])C(=O)[O-]>>[NH3+][C@H](CC(=O)[O-])C(=O)[O-]
Status: approved, chemically balanced.
Gene Ontology function: GO:0047689 aspartate racemase activity
Cross-references: MetaCyc ASPARTATE-RACEMASE-RXN; KEGG R00491
Specific form of: an L-alpha-amino acid = a D-alpha-amino acid (RHEA:18317)

Enzymes curated in Swiss-Prot (8 proteins, 8 organisms):
- Anadara broughtonii (Blood clam) (Scapharca broughtonii): Aspartate racemase (P83989; experimental; PMID:12568809)
- Enterococcus faecium (Streptococcus faecium): Aspartate racemase (P29079; experimental; PMID:1907199)
- Escherichia coli (strain B / BL21-DE3): ygeA, L-aspartate/glutamate-specific racemase (A0A140N890; physiological direction left-to-right; experimental; PMID:26555188)
- Pyrococcus horikoshii (strain ATCC 700860 / DSM 12428 / JCM 9974 / NBRC 100139 / OT-3): PH0670, Aspartate racemase (O58403; experimental; PMID:17847084)
- Thermococcus sp. (strain KS-8): Aspartate racemase (O93779; experimental; PMID:10515953)
- Bacillus licheniformis: bacC, Bacitracin synthase 3 (O68008)
- Enterococcus faecium (strain Aus0004): EFAU004_01689, Aspartate racemase (H8L901)
- Escherichia coli O157:H7: ygeA, L-aspartate/glutamate-specific racemase (A0A0H3JGH6; physiological direction left-to-right; by similarity)

Literature: PMID:12051922, PMID:15606767, PMID:12568809, PMID:12713441
